chlorpyrifos-methyl
Salmo salar, Comparative Toxicogenomics Database, MeSH C007031

Chlorpyrifos-methyl results in decreased expression of mRNA:
- AACS, ABCB8, ABCF1, ACACA, ACOT13, AOPEP, AP1M1, APOO, AR, ATP5IF1B, CABLES1, CACNA1G, CDK5RAP3, CFL1, CHKA, CIART, CNP, CNTRL, DBP, DDX54, DHFR, DPP3, ERG19, FANCC, FBXO32, FDFT1, FKBP5, FOXN2, FTSJ3, GALNT5, GPT2, HGV2, HMGCR, HSP10, HSPA8, HYAL3, ID2, IF4E, IGFBP-1B1, ISPD, KEAP1A, LARS1B, LONP1, LRPPRC, LSS, LYRIC, MCM4, MDN1, MRPL52, MTHFD1, MVDA, NAGPA, NDST2A, NDUFB3, NIPAL4, NMI, OST4, PALM1A, PGK, PHLDB3, PLIN2, POLE, PPDPF, PRMT3, PSAT1, PSDE, PSMB1, PSMD1, PSME3, PTCD3, PWP2, RCC1, RFC2, RRAS2, RRP12, RS29, RUVB1, RUXG, SF3A2, SFXN2, SLC3A2B, SNRPB, STML2, SYNC, TIGD1, TPI1B, TUBGCP4, TXNRD2, UBB, UPP2, VARS2, VPS37A, WARS1, YARS1, YBX2A, ZFN2B (PMID 30419482)

Chlorpyrifos-methyl results in increased expression of mRNA:
- AHSG1, AHSG2, ALB2, APOA1, APOA2, APOBA, APOBB.1, BHLH3, C4B, C5, C9, CFHL5, CI150, CITED2, DAG1, EPO, FETUB, FGG, HABP2, HP, HPXA, I2B2A, INSIG1, ITIH2, ITPRID1, KCTD3, KIF28P, KLF11A, KLF15, NEDD9, NEGR1, NFIL3, NPC1L1, PCP4, PHLDB2B, PLG, PROC, RBP2, RGS4, RHOQ, RORC, SERPIND1, SESN1, SLBP2, SLC30A1A, SLC37A1, SLC6A8, SMAD7, TAT, THRSP, TISB, TISD, TMOD1, TMPRSS4A, TOP1, TRF, TTR, ZN214, ZNRF3, ZSWIM5 (PMID 30419482)

Effects on cell and tissue processes:
- [chlorpyrifos-methyl co-treated with pirimiphos methyl co-treated with nonylphenol] affects diacylglycerol metabolic process, in Hepatocytes, Cells, Cultured (PMID 32373476)
- [[chlorpyrifos-methyl co-treated with pirimiphos methyl co-treated with nonylphenol] affects diacylglycerol metabolic process] which results in decreased abundance of Diglycerides, in Hepatocytes, Cells, Cultured (PMID 32373476)
- chlorpyrifos-methyl affects fatty acid metabolic process, in Hepatocytes, Cells, Cultured (PMID 32373476)
- [chlorpyrifos-methyl affects fatty acid metabolic process] which affects the abundance of Fatty Acids, Nonesterified, in Hepatocytes, Cells, Cultured (PMID 32373476)
- [chlorpyrifos-methyl co-treated with pirimiphos methyl co-treated with nonylphenol] affects fatty acid metabolic process, in Hepatocytes, Cells, Cultured (PMID 32373476)
- [[chlorpyrifos-methyl co-treated with pirimiphos methyl co-treated with nonylphenol] affects fatty acid metabolic process] which affects the abundance of Fatty Acids, Nonesterified, in Hepatocytes, Cells, Cultured (PMID 32373476)
- chlorpyrifos-methyl affects phosphatidylcholine metabolic process, in Hepatocytes, Cells, Cultured (PMID 32373476)
- [chlorpyrifos-methyl affects phosphatidylcholine metabolic process] which results in increased abundance of Phosphatidylcholines, in Hepatocytes, Cells, Cultured (PMID 32373476)
- [chlorpyrifos-methyl co-treated with pirimiphos methyl co-treated with nonylphenol] affects phosphatidylcholine metabolic process, in Hepatocytes, Cells, Cultured (PMID 32373476)
- [[chlorpyrifos-methyl co-treated with pirimiphos methyl co-treated with nonylphenol] affects phosphatidylcholine metabolic process] which results in decreased abundance of Phosphatidylcholines, in Hepatocytes, Cells, Cultured (PMID 32373476)
- [[chlorpyrifos-methyl co-treated with pirimiphos methyl co-treated with nonylphenol] affects phosphatidylcholine metabolic process] which results in increased abundance of Lysophosphatidylcholines, in Hepatocytes, Cells, Cultured (PMID 32373476)
- chlorpyrifos-methyl affects phosphatidylethanolamine metabolic process, in Hepatocytes, Cells, Cultured (PMID 32373476)
- [chlorpyrifos-methyl affects phosphatidylethanolamine metabolic process] which results in decreased abundance of phosphatidylethanolamine, in Hepatocytes, Cells, Cultured (PMID 32373476)
- [chlorpyrifos-methyl co-treated with pirimiphos methyl co-treated with nonylphenol] affects phosphatidylethanolamine metabolic process, in Hepatocytes, Cells, Cultured (PMID 32373476)
- [[chlorpyrifos-methyl co-treated with pirimiphos methyl co-treated with nonylphenol] affects phosphatidylethanolamine metabolic process] which results in decreased abundance of phosphatidylethanolamine, in Hepatocytes, Cells, Cultured (PMID 32373476)
- chlorpyrifos-methyl affects triglyceride metabolic process, in Hepatocytes, Cells, Cultured (PMID 32373476)
- [chlorpyrifos-methyl affects triglyceride metabolic process] which results in increased abundance of Triglycerides, in Hepatocytes, Cells, Cultured (PMID 32373476)
- [chlorpyrifos-methyl co-treated with pirimiphos methyl co-treated with nonylphenol] affects triglyceride metabolic process, in Hepatocytes, Cells, Cultured (PMID 32373476)
- [[chlorpyrifos-methyl co-treated with pirimiphos methyl co-treated with nonylphenol] affects triglyceride metabolic process] which results in decreased abundance of Triglycerides, in Hepatocytes, Cells, Cultured (PMID 32373476)
